TUBA1A (tubulin, alpha 1a)
Signalling relations curated in SPIKE. Organism: Homo sapiens.

- Member of: Tubulin alpha (family)
- Interacts with: VPS4A [PMID 17853893]; MAP3K3 [PMID 14743216]; CYLD [PMID 19893491]; IKBKG [PMID 14743216]; HDAC6 [PMID 12024216]; MAP3K1 [PMID 14743216]; RELA (IP) [PMID 14743216]; NFKBIA [PMID 14743216]; YWHAB [PMID 15324660]; YWHAG [PMID 15324660]; YWHAZ [PMID 15324660]; LGALS2 [PMID 15129282]; LTA (IP) [PMID 15129282]; NFKB2 [PMID 14743216]; NFKBIB [PMID 14743216]